MAP2K7 (mitogen-activated protein kinase kinase 7)
Homo sapiens, Phospho.ELM

Substrates and sites (3):
- MAPK8 (mitogen-activated protein kinase 8): T183 ARTAGTSFMMTPYVVTRYYRA; Y185 TAGTSFMMTPYVVTRYYRAPE; PMID 15911620, 9312068
- MAPK10 (mitogen-activated protein kinase 10): T221 ARTAGTSFMMTPYVVTRYYRA; PMID 15911620
- MAPK9 (mitogen-activated protein kinase 9): T183 ARTACTNFMMTPYVVTRYYRA; T404 NDISSMSTEQTLASDTDSSLD; S407 SSMSTEQTLASDTDSSLDAST; PMID 11062067
